PELI3: innate immunity interactions
Curated in InnateDB. Organism: Homo sapiens.

IRAK1 interacts with PELI3 (physical association). anti bait coimmunoprecipitation, PMID 16884718; pull down, kidney cell line, PMID 19081057; affinity chromatography technology, PMID 18326498; affinity chromatography technology, PMID 17675297; affinity chromatography technology, PMID 12874243; affinity chromatography technology, PMID 15917247; affinity chromatography technology, PMID 16884718
PELI3 interacts with RIPK2 (physical association). coimmunoprecipitation, epithelial cell, embryonic kidney cell line, PMID 23892723; affinity chromatography technology, PMID 23892723
PELI3 interacts with Sqstm1 (physical association). anti tag coimmunoprecipitation, macrophage, ascites, PMID 25483963
Phosphorylation of PELI3 by IRAK1 (phosphorylation reaction; PELI3 as enzyme target, IRAK1 as enzyme). protein kinase assay, PMID 17997719